Reaction: beta-D-glucose + 2,4-dinitrophenol = 2,4-Dinitrophenyl-beta-D-glucopyranoside + H2O
Not balanced or not checked.

The same reaction in each source database:
- SABIO-RK: H2O + 2,4-Dinitrophenyl-beta-D-glucopyranoside = beta-D-Glucose + 2,4-Dinitrophenol

Names: glucosylceramidase
EC numbers: 3.2.1.45 (glucosylceramidase)
Source identifiers: SABIO-RK 12322
MetaNetX MNXR131226
